# Mitophagy

Organism: Mus musculus
Source: MitoCarta3.0 (Rath et al. 2021, PMID:33174596)

Members (14):
- Parl (presenilin associated, rhomboid-like): (inner membrane)
- Fkbp8 (FK506 binding protein 8): (outer membrane)
- Prkn (parkin RBR E3 ubiquitin protein ligase): (outer membrane)
- Pink1 (PTEN induced putative kinase 1): (outer membrane)
- Pgam5 (phosphoglycerate mutase family member 5): (outer membrane)
- Nipsnap1 (nipsnap homolog 1): (matrix)
- Nipsnap2 (nipsnap homolog 2): (matrix)
- Marchf5 (membrane associated ring-CH-type finger 5): (outer membrane)
- Vps13d (vacuolar protein sorting 13D): (outer membrane)
- Usp30 (ubiquitin specific peptidase 30): (outer membrane)
- Park7 (Parkinson disease (autosomal recessive, early onset) 7): (outer membrane)
- Fundc1 (FUN14 domain containing 1): (outer membrane)
- Tomm7 (translocase of outer mitochondrial membrane 7): (outer membrane)
- Bcl2l13 (BCL2 like 13): (outer membrane)

Parent terms: is a Mitochondrial dynamics and surveillance
